AZIN1: pathway-derived functional interactions
Reactome functional interaction network. Organism: Homo sapiens.

AZIN1 is functionally linked, without direction, to [same complex, shared input] OAZ1, OAZ2, OAZ3, ODC1.